Xpnpep3 (MGI:MGI:2445217)
Organism: Mus musculus
Type: Gene Ontology causal activity model

Annotated activities:
- Xpnpep3 has aminopeptidase activity [sequence orthology: GO_REF:0000008]
- Xpnpep3 acts causally upstream of or within glomerular filtration [sequence orthology: GO_REF:0000008]
- Xpnpep3 acts causally upstream of or within protein processing [sequence orthology: GO_REF:0000008]
Other statements:
- Xpnpep3 (located in mitochondrion (part of brain)) [high throughput direct assay: PMID 14651853]
- Xpnpep3 (located in mitochondrion (part of heart)) [high throughput direct assay: PMID 14651853]
- Xpnpep3 (located in mitochondrion (part of liver)) [high throughput direct assay: PMID 14651853]
- Xpnpep3 (located in mitochondrion (part of metanephros)) [high throughput direct assay: PMID 14651853]
- Xpnpep3 (located in mitochondrion) [high throughput direct assay: PMID 18614015]